# Ifinatamab (USAN/INN)
KEGG drug D13070

Properties:
* Formula: C6528H10032N1724O2024S46
* Exact mass: 146432.2228
* Mol weight: 146522.91
* Type: Peptide Monoclonal antibody
* Sequence: (Heavy chain) QVQLVQSGAE VKKPGSSVKV SCKASGYTFT NYVMHWVRQA PGQGLEWMGY INPYNDDVKY NEKFKGRVTI TADESTSTAY MELSSLRSED TAVYYCARWG YYGSPLYYFD YWGQGTLVTV SSASTKGPSV FPLAPSSKST SGGTAALGCL VKDYFPEPVT VSWNSGALTS GVHTFPAVLQ SSGLYSLSSV VTVPSSSLGT QTYICNVNHK PSNTKVDKRV EPKSCDKTHT CPPCPAPELL GGPSVFLFPP KPKDTLMISR TPEVTCVVVD VSHEDPEVKF NWYVDGVEVH NAKTKPREEQ YNSTYRVVSV LTVLHQDWLN GKEYKCKVSN KALPAPIEKT ISKAKGQPRE PQVYTLPPSR EEMTKNQVSL TCLVKGFYPS DIAVEWESNG QPENNYKTTP PVLDSDGSFF LYSKLTVDKS RWQQGNVFSC SVMHEALHNH YTQKSLSLSP GK (Light chain) EIVLTQSPAT LSLSPGERAT LSCRASSRLI YMHWYQQKPG QAPRPLIYAT SNLASGIPAR FSGSGSGTDF TLTISSLEPE DFAVYYCQQW NSNPPTFGQG TKVEIKRTVA APSVFIFPPS DEQLKSGTAS VVCLLNNFYP REAKVQWKVD NALQSGNSQE SVTEQDSKDS TYSLSSTLTL SKADYEKHKV YACEVTHQGL SSPVTKSFNR GEC (Disulfide bridge: H22-H96, H149-H205, H225-L213, H231-H'231, H234-H'234, H266-H326, H372-H430, H'22-H'96, H'149-H'205, H'225-L'213, H'266-H'326, H'372-H'430, L23-L87, L133-L193, L'23-L'87, L'133-L'193)

Efficacy:
* Antineoplastic, Immunomodulator, Anti-CD276 antibody

Targets:
* CD276

Pathways of the targets:
* Cell adhesion molecules (hsa04514)

Classification:
* Target-based classification of drugs > Cell surface molecules and ligands > Other cell surface molecules > CD molecules > CD276

Cross-references:
* CAS: 2484870-90-6
* PubChem: 505917343
